An enzyme class
Reactions measured:
- L-Glutamate + 2-Oxo acid <-> 2-Oxoglutarate + alpha-Amino acid
- L-Glutamate + 3-Phosphonopyruvate <-> 2-Oxoglutarate + 2-Amino-3-phosphonopropanoate
- 2-Oxoglutarate + N6-Acetyl-LL-2,6-diaminoheptanedioate <-> L-Glutamate + N-Acetyl-L-2-amino-6-oxopimelate
- L-Glutamate + D-erythro-1-(Imidazol-4-yl)glycerol 3-phosphate <-> L-Glutamine + 5'-Phospho-D-1-ribulosylformimine
- 2-Oxoglutarate + 6-Aminohexanoate <-> Glutamate + 6-Oxohexanoate
- L-Glutamate + N2-Acetyl-L-aminoadipate semialdehyde <-> 2-Oxoglutarate + N2-Acetyl-L-lysine
- 2-Oxoglutarate + Arginine <-> L-Glutamate + 5-Guanidino-2-oxopentanoate
- L-Tryptophan + Pyridoxal phosphate <-> Pyridoxamine phosphate + Indolepyruvate

EC 2.6.1, Transaminases (aminotransferases) (SABIO-RK enzyme)
Class: Transferases > Transferring nitrogenous groups > Transaminases (aminotransferases)